HC Red No. 3
KEGG compound C19430
Also called: 2-[(4-Amino-2-nitrophenyl)amino]-ethanol

Properties:
* Formula: C8H11N3O3
* Exact mass: 197.0800
* Mol weight: 197.19

Cross-references:
* CAS: 2871-01-4
* PubChem: 124490102
* ChEBI: 82473
